SynGO synapse annotation of Htr5a
GO-CAM causal activity model. Organism: Rattus norvegicus.
Rationale: Under the electron microscope, the immunolabelling of 5-HT7 was localized to cell bodies and dendrites (Fig. 6). - Labeled cell bodies were found in the upper part of lamina III, but also in lamina II and to a lesser extent in lamina I. Staining was localized on different cytoplasmic organelles, such as rough endoplasmic reticulum and vesicles. In addition, the soma contained a number of immunoreactive large granular vesicles (Fig. 6A). - In dendrites, the immunolabelling often covered a group of several centrally located neurotubules (Fig. 6B). When the dendrite was postsynaptic to axon terminals, the staining was often observed at the synaptic differentiation (Fig. 6C). Labeled dendrites have been found postsynaptic to small, unlabeled axon terminals having morphological features of 5-HT terminals. In dendrites plasma membrane labelling is always associated with postsynaptic densities.. Experimental description: Experiments were performed on adult Wistar rats in accordance with the European Community Council Directive....
Gene products: Htr5a

Annotated activities:
1. activity of Htr5a [PMID 16082681]
   occurs in: postsynaptic specialization membrane (part of spinal cord) [PMID 16082681]